Organism: Homo sapiens
Source: TCDB, family

Members (3):
- CPT1A, CRAT, CROT

Category: Carnitine O-Acyl Transferase (CarAT)